Npffr1 (MGI:MGI:2685082)
GO-CAM causal activity model. Organism: Mus musculus.

Other statements:
- Npffr1 (located in cilium) [PMID 28154160]